Kinetic measurements of one enzymatic reaction
Rattus norvegicus: phosphoserine phosphatase (EC 3.1.3.3), Psph (Q5M819). Source: Phosphoserine phosphatase distribution in normal and neoplastic rat tissues (PMID 4307821).
  - forward direction; tissue liver; pH 6.2, 37 °C; concentration(D-O-Phosphoserine) 0 to 0.005 M, specific enz. activity 9.167e-09 mol s^-1 g^-1, Km(D-O-Phosphoserine) 0.0012 M
  - forward direction; tissue breast cancer cell; pH 6.2, 37 °C; Km(D-O-Phosphoserine) 0.0008 M, concentration(D-O-Phosphoserine) 0 to 0.005 M

Reaction: H2O + D-O-Phosphoserine <-> Phosphate + D-Serine (SABIO-RK)
KEGG Reaction: R02853
MetaNetX Reaction: MNXR103265
Rhea Reaction: 24873